L-arginine biosynthesis in Aspergillus fumigatus (strain ATCC MYA-4609 / CBS 101355 / FGSC A1100 / Af293) (Neosartorya fumigata)

Class: Amino-acid biosynthesis

Sub-pathway: L-ornithine and N-acetyl-L-glutamate from L-glutamate and N(2)-acetyl-L-ornithine (cyclic)
Step 1 of 1: Arginine biosynthesis bifunctional protein ArgJ, mitochondrial, gene AFUA_5G08120, UniProt Q4WUE0, EC 2.3.1.35, 2.3.1.1
  N(2)-acetyl-L-ornithine + L-glutamate = N-acetyl-L-glutamate + L-ornithine [RHEA:15349]
  L-glutamate + acetyl-CoA = N-acetyl-L-glutamate + CoA + H(+) [RHEA:24292]
  Location: Mitochondrion matrix
  Evidence for the pathway: by sequence model

Sub-pathway: N(2)-acetyl-L-ornithine from L-glutamate
Step 1 of 4: Arginine biosynthesis bifunctional protein ArgJ, mitochondrial, gene AFUA_5G08120, UniProt Q4WUE0, EC 2.3.1.35, 2.3.1.1
  N(2)-acetyl-L-ornithine + L-glutamate = N-acetyl-L-glutamate + L-ornithine [RHEA:15349]
  L-glutamate + acetyl-CoA = N-acetyl-L-glutamate + CoA + H(+) [RHEA:24292]
  Location: Mitochondrion matrix
  Evidence for the pathway: by sequence model
Step 1 of 4: Amino-acid acetyltransferase, mitochondrial, gene arg2, UniProt Q4X122, EC 2.3.1.1
  L-glutamate + acetyl-CoA = N-acetyl-L-glutamate + CoA + H(+) [RHEA:24292]
  Location: Mitochondrion

Sub-pathway: carbamoyl phosphate from bicarbonate
Step 1 of 1: Carbamoyl phosphate synthase arginine-specific small chain, gene cpa1, UniProt Q4WU09, EC 6.3.5.5
  hydrogencarbonate + L-glutamine + 2 ATP + H2O = carbamoyl phosphate + L-glutamate + 2 ADP + phosphate + 2 H(+) [RHEA:18633]
  L-glutamine + H2O = L-glutamate + NH4(+) [RHEA:15889]
  Location: Mitochondrion matrix
  Function: Small subunit of the arginine-specific carbamoyl phosphate synthase (CPSase). CPSase catalyzes the formation of carbamoyl phosphate from the ammonia moiety of glutamine, carbonate, and phosphate donated by ATP, the first step of the arginine biosynthetic pathway. The small subunit (glutamine amidotransferase) binds and cleaves glutamine to supply the large subunit with the substrate ammonia.
  Evidence for the pathway: by similarity
